Pathway figure: Verteporfin in bladder cancer cell
Paper: Verteporfin inhibits YAP-induced bladder cancer cell growth and invasion via Hippo signaling pathway. Liang Dong, et al. Int J Med Sci. 2018;15(6):645-652. PMC5930467, F6
Text mining of the figure suggests these Homo sapiens genes: MST1, SAV1, LATS1, LATS2, ANKRD1

Caption: Proposed working model for VP in bladder cancer cell. As previous description, YAP was highly expressed in some bladder cancer patients and played dominant role in bladder cancer progress. However, there is still no efficient YAP-targeted drug for bladder cancer treatment. According to our study on VP, we proposed the working model: VP suppressed bladder cancer cell growth and invasion via specifically repressing YAP activity; As YAP specific inhibitor of YAP, VP was able to efficiently downregulate Hippo pathway's target genes' expression and then restricted bladder cancer cell growth and invasion; VP might become a potential YAP-targeted drug for bladder cancer treatment, especially for YAP highly expressed cases.
